Organism: Pyrococcus abyssi (strain GE5 / Orsay)

Sub-pathway: L-isoleucine from 2-oxobutanoate
Step 2 of 4: Ketol-acid reductoisomerase (NADP(+)), gene ilvC (PYRAB13480), UniProt Q9UZ09, EC 1.1.1.86
  (2R)-2,3-dihydroxy-3-methylbutanoate + NADP(+) = (2S)-2-acetolactate + NADPH + H(+) [RHEA:22068]
  (2R,3R)-2,3-dihydroxy-3-methylpentanoate + NADP(+) = (S)-2-ethyl-2-hydroxy-3-oxobutanoate + NADPH + H(+) [RHEA:13493]
  Cofactors: Mg(2+)
  Function: Involved in the biosynthesis of branched-chain amino acids (BCAA). Catalyzes an alkyl-migration followed by a ketol-acid reduction of (S)-2-acetolactate (S2AL) to yield (R)-2,3-dihydroxy-isovalerate. In the isomerase reaction, S2AL is rearranged via a Mg-dependent methyl migration to produce 3-hydroxy-3-methyl-2-ketobutyrate (HMKB). In the reductase reaction, this 2-ketoacid undergoes a metal-dependent reduction by NADPH to yield (R)-2,3-dihydroxy-isovalerate.
  Evidence for the pathway: by sequence model
Step 3 of 4: Dihydroxy-acid dehydratase, gene ilvD (PYRAB13540), UniProt Q9UZ03, EC 4.2.1.9
  (2R)-2,3-dihydroxy-3-methylbutanoate => 3-methyl-2-oxobutanoate + H2O [RHEA:24809]
  (2R,3R)-2,3-dihydroxy-3-methylpentanoate => (S)-3-methyl-2-oxopentanoate + H2O [RHEA:27694]
  Cofactors: [2Fe-2S] cluster, Mg(2+)
  Evidence for the pathway: by sequence model

Pathway: L-isoleucine biosynthesis (amino-acid biosynthesis) in Pyrococcus abyssi (strain GE5 / Orsay).
